Seminal vesicles
Organism: Homo sapiens
Source: UniProt tissue, tissue

Members (5):
IL17RD, IRAG2, PAEP, SEMG2, SERPINA5